(S)-2-aceto-2-hydroxybutanoate:NADP+ oxidoreductase (isomerizing)
KEGG reaction R05069

Equation:
(S)-2-Aceto-2-hydroxybutanoate <=> (R)-3-Hydroxy-3-methyl-2-oxopentanoate

Compounds:
* (S)-2-Aceto-2-hydroxybutanoate (C06006, C6H10O4)
* (R)-3-Hydroxy-3-methyl-2-oxopentanoate (C14463, C6H10O4)

Substrate-product pairs:
* (S)-2-Aceto-2-hydroxybutanoate / (R)-3-Hydroxy-3-methyl-2-oxopentanoate (RC01726)

Pathways:
* Valine, leucine and isoleucine biosynthesis (map00290)
* Metabolic pathways (map01100)
* Biosynthesis of secondary metabolites (map01110)
* 2-Oxocarboxylic acid metabolism (map01210)
* Biosynthesis of amino acids (map01230)

Modules:
* Valine/isoleucine biosynthesis, pyruvate => valine / 2-oxobutanoate => isoleucine (M00019)
* Isoleucine biosynthesis, threonine => 2-oxobutanoate => isoleucine (M00570)

Enzymes:
* ketol-acid reductoisomerase (NADP+) (EC 1.1.1.86)
* 2-acetolactate mutase (EC 5.4.99.3)

Orthologs:
* ketol-acid reductoisomerase (ilvC, K00053): budding yeast ILV5; Arabidopsis AT3G58610; E. coli ilvC

Cross-references:
* RHEA: 25407
